Type: protein
Organism: Homo sapiens

Curated causal relations that act on it:
SPC25 (Kinetochore protein Spc25) up-regulates the activity of [this protein] by binding.
  Evidence (PMID 39488790; Homo sapiens, SKOV-3 cell): This study demonstrates that SPC25 acts as a molecular scaffold, mediating SPC25/[this protein]/MYH9 complex formation and triggering the [this protein]‐mediated phosphorylation of MYH9 at Ser1943.Taken together, these results suggested that SPC25 increases MYH9 phosphorylation at Ser1943, enhancing the nuclear accumulation of MYH9 and consequently modulating the transcription of CTNNB1.

CSNK2A1 (Casein kinase II subunit alpha) stabilizes [this protein] by phosphorylation at Thr410 (MEIASQRtKEERSSQ).
  Evidence (PMID 29384474; Homo sapiens, HEK-293 cell): Casein kinase 2 (CK2) phosphorylates [this protein] at T410, which stabilizes [this protein] by antagonizing K411 methylation and impeding the recruitment of FBXO6 to [this protein].

Regulated entity: RIOK1
Identifier: Q9BRS2
Protein name: Serine/threonine-protein kinase RIO1